Relations of Homo sapiens NAA80 in Comparative Toxicogenomics Database, through Pathway Commons
This database curates links between chemicals and genes. Its gene-to-gene pairs are inferred by rule, often only because both genes are linked to the same chemical, so the cited papers may not show a direct effect.

NAA80 has its expression controlled by NOG [PMID 27188386]; PPARA [PMID 19710929].
NAA80 is affected by CH-223191 [PMID 28655636]; acrylamide [PMID 32763439]; bathocuproine disulfonic acid [PMID 15477007]; bortezomib [PMID 17659339]; cisplatin [PMID 27392435]; copper(II) sulfate [PMID 19549813]; cyclosporin A [PMID 20106945]; diazinon [PMID 22964155]; dicrotophos [PMID 28302478]; dorsomorphin [PMID 27188386]; doxorubicin [PMID 29803840]; gallic acid [PMID 34408198]; ionomycin [PMID 15477007]; niclosamide [PMID 36318118]; phenylmercury acetate [PMID 26272509, 27188386]; phorbol 13-acetate 12-myristate [PMID 15477007]; pirinixic acid [PMID 19710929]; pyrrolidine dithiocarbamate [PMID 15477007]; quercetin [PMID 21632981]; sodium arsenite [PMID 25879800]; valproic acid [PMID 29154799].